EGFR signaling through the PI3K/Akt pathway
Pharmacotherapy for Adults with Tumors of the Central Nervous System. Nina F. Schor. Pharmacol Ther. ;121(3):253-264. PMC2782733, F2

EGFR signaling through the PI3K/Akt pathway. Erlotinib and gelfitinib interfere with autophosphorylation of EGFR. In tumors that exhibit upregulation of IGFR, signaling of that receptor through Ras/Raf can bypass the block and generate sufficient activated PI3K to signal through Akt; these tumors are therefore resistant to erlotinib and gelfitinib. Adjunctive treatment with farnesyl transferase inhibitors or nelfinavir can overcome this resistance.

Possible Homo sapiens genes, matched automatically to the figure's text: EGFR, EGF, GRB2, MTOR, PTEN
